MNXR179171: 3-Sulfino-L-alanine transport (extracellular to periplasm)

Reaction: PMF (MNXM01) [side 1] + 3-sulfino-L-alanine (MNXM1364516) [side 1] = PMF (MNXM01) [side 2] + 3-sulfino-L-alanine (MNXM1364516) [side 2]
Mass and charge balanced. Transport between compartments.
Compounds:
- PMF (MNXM01; mnx:PMF), H, charge 1, SMILES [H+]
- 3-sulfino-L-alanine (MNXM1364516; chebi:61085), C3H6NO4S, charge -1, SMILES [NH3+][C@@H](CS(=O)[O-])C(=O)[O-]

The same reaction in each source database:
- ModelSEED rxn30230 (3-Sulfino-L-alanine transport (extracellular to periplasm); 3-Sulfino-L-alanine transport; 3SALAtex): H+ [inside] + 3-Sulfinoalanine [inside] = H+ [outside] + 3-Sulfinoalanine [outside]
- ModelSEED rxn30231 (3-Sulfino-L-alanine transport (periplasm); 3-Sulfino-L-alanine transport; 3SALAtpp): H+ [outside] + 3-Sulfinoalanine [outside] = H+ [inside] + 3-Sulfinoalanine [inside]
